Candidate Homo sapiens genes, from OCR of the figure and alias matching: TLR9, TLR4, MYD88, TRAF6, IL1B

Caption: A schematic diagram elucidating signalling pathway of TLR4 and TLR9 responsible for GFNs-induced cytotoxicity. GFNs can be recognized by TLRs, thus activate IKK and IκB by a MyD88-dependent mechanism, resulting in the release of NF-κB subunits and initiating the translocation into the nucleus. Thus, pro-inflammatory factors were transcribed and secreted out of nucleus, modulating the immune responses initiating programmed autophagy, apoptosis and necrosis
Paper: Toxicity of graphene-family nanoparticles: a general review of the origins and mechanisms. Lingling Ou, et al. Part Fibre Toxicol. 2016;13:57. PMC5088662, F5
Pathway figure: Schematic diagram elucidating signalling pathway of TLR4 and TLR9 responsible for GFNs-induced cytotoxicity
